MNXR190718: ATP:GDP phosphotransferase, mitochondria

Reaction: GDP (MNXM1103285) + ATP (MNXM3) = GTP (MNXM1103553) + ADP (MNXM40333)
Mass and charge balanced.
EC numbers: 2.7.4.6 (nucleoside-diphosphate kinase)

The same reaction in each source database:
- BiGG ATGDm (ATP:GDP phosphotransferase, mitochondria): ADP C10H12N5O10P2 + GTP C10H12N5O14P3 = ATP C10H12N5O13P3 + GDP C10H12N5O11P2 + H+
- BiGG NDPK1 (Nucleoside-diphosphate kinase (ATP:GDP)): ADP C10H12N5O10P2 + GTP C10H12N5O14P3 = ATP C10H12N5O13P3 + GDP C10H12N5O11P2
- BiGG NDPK1m (Nucleoside-diphosphate kinase (ATP:GDP), mitochondrial): ADP C10H12N5O10P2 + GTP C10H12N5O14P3 = ATP C10H12N5O13P3 + GDP C10H12N5O11P2
- BiGG NDPK1n (Nucleoside-diphosphate kinase (ATP:GDP), nuclear): ADP C10H12N5O10P2 + GTP C10H12N5O14P3 = ATP C10H12N5O13P3 + GDP C10H12N5O11P2
- KEGG R00330 (ATP:GDP phosphotransferase): ATP + GDP <=> ADP + GTP
- MetaCyc GDPKIN-RXN: ATP + GDP => ADP + GTP
- Rhea 27686: GDP + ATP = GTP + ADP
- SABIO-RK 138: ATP + GDP = ADP + GTP
- ModelSEED rxn00237 (ATP:GDP phosphotransferase; GDP phosphotransferase; R00330; gdp kinase; nucleoside-diphosphate kinase (ATP:GDP); nucleoside-diphosphatekinase-ATP-GDP): ATP + GDP = ADP + GTP
- ModelSEED rxn19769 (GDPKIN-RXN.n; ATP:GDP phosphotransferase; GDP phosphotransferase; gdp kinase; nucleoside-diphosphate kinase (ATP:GDP); nucleoside-diphosphatekinase-ATP-GDP): ATP + GDP = ADP + GTP
- ModelSEED rxn27873 (GDPKIN-RXN.d; ATP:GDP phosphotransferase; GDP phosphotransferase; gdp kinase; nucleoside-diphosphate kinase (ATP:GDP); nucleoside-diphosphatekinase-ATP-GDP): ATP + GDP = ADP + GTP
- ModelSEED rxn27874 (GDPKIN-RXN.m; ATP:GDP phosphotransferase; GDP phosphotransferase; gdp kinase; nucleoside-diphosphate kinase (ATP:GDP); nucleoside-diphosphatekinase-ATP-GDP): ATP + GDP = ADP + GTP
- ModelSEED rxn33024 (GDP phosphotransferase; ATP:GDP phosphotransferase; gdp kinase; nucleoside-diphosphate kinase (ATP:GDP); nucleoside-diphosphatekinase-ATP-GDP; rxn313_v): ATP + GDP = ADP + GTP
- VMH NDPK1: ATP + GDP => ADP + GTP
- VMH NDPK1m: ATP + GDP => ADP + GTP
- VMH NDPK1n: ATP + GDP => ADP + GTP
